Decrease, Triglyceride
Key event 1772, AOP-Wiki

Level of organisation: Cellular
Upstream events: Increase, Lipid peroxidation
Downstream events: Decrease, Adenosine triphosphate pool

Part of:
- Excessive reactive oxygen species production leading to mortality (3) (AOP 329, as key event)